MNXR154556: Aldehyde reductase octadecanal NADP

Reaction: octadecanal (MNXM2269) + NADP(+) (MNXM5) + acyl carrier protein = Octadecanoyl-ACP (n-C18:0ACP) (MNXM3075) + NADPH (MNXM738702)
Not balanced or not checked.
Compounds:
- octadecanal (MNXM2269; chebi:17034), C18H36O, charge 0, SMILES CCCCCCCCCCCCCCCCCC=O
- NADP(+) (MNXM5; chebi:58349), C21H25N7O17P3, charge -3, SMILES NC(=O)C1=CC=C[N+]([C@@H]2O[C@H](COP(=O)([O-])OP(=O)([O-])OC[C@H]3O[C@@H](N4C=NC5=C4N=CN=C5N)[C@H](OP(=O)([O-])[O-])[C@@H]3O)[C@@H](O)[C@H]2O)=C1
- acyl carrier protein (named as in the source reaction)
- Octadecanoyl-ACP (n-C18:0ACP) (MNXM3075; biggM:ocdcaACP), C29H55N2O8PS*, charge -1, SMILES [*]OP(=O)([O-])OCC(C)(C)C(O)C(=O)NCCC(=O)NCCSC(=O)CCCCCCCCCCCCCCCCC
- NADPH (MNXM738702; chebi:57783), C21H26N7O17P3, charge -4, SMILES NC(=O)C1=CN([C@@H]2O[C@H](COP(=O)([O-])OP(=O)([O-])OC[C@H]3O[C@@H](N4C=NC5=C4N=CN=C5N)[C@H](OP(=O)([O-])[O-])[C@@H]3O)[C@@H](O)[C@H]2O)C=CC1

The same reaction in each source database:
- BiGG ALDR18 (Aldehyde reductase octadecanal NADP): Acyl carrier protein + Nicotinamide adenine dinucleotide phosphate + Octadecanal C18H36O = H+ + Nicotinamide adenine dinucleotide phosphate - reduced + Octadecanoyl-ACP (n-C18:0ACP)
